Organism: Oryctolagus cuniculus
Source: Phospho.ELM

Substrates and sites (2):
- GYS1 (glycogen synthase 1): S8 MPLSRTLSVSSLPGLEDW; S11 MPLSRTLSVSSLPGLEDWEDE; PMID 2117608, 2498326
- PPP1R2 (protein phosphatase 1 regulatory inhibitor subunit 2): S87 SMIGDDDDAYSDTETTEAMTP; S175 LHDDEEDEEMSETADGESMNT; PMID 2117608, 1319929

Kinase or kinase group: CK1 group
